C4 photosynthetic carbon assimilation cycle, NAD-ME type

Source: MetaCyc pathway diagram

Processes:
1. glu + oxaloacetate <=> asp + 2-oxoglutarate
   catalysed by: aspartate transaminase; FABP-1; aspartate aminotransferase
2. ala + 2-oxoglutarate => pyruvate + glu
   catalysed by: alanine transaminase
3. H+ + NADH + oxaloacetate <=> NAD+ + (S)-malate
   catalysed by: malate dehydrogenase (NAD); malate dehydrogenase; malate dehydrogenase [mitochondrion]; mitochondrial malate dehydrogenase [mitochondrial matrix]; Mdh; cytosolic malate dehydrogenase; malate dehydrogenase (NAD) [chloroplast]
4. (S)-malate + NAD+ => CO2 + NADH + pyruvate
   catalysed by: malic enzyme (NAD); malic enzyme (NAD) [mitochondrion] (needs or is activated by acetyl-CoA [mitochondrion], coenzyme A [mitochondrion], Mn2+ [mitochondrion]); malic enzyme (NAD) [mitochondrion]; MaeE; MaeA (needs or is activated by asp, Mn2+) (inhibited by ATP, acetyl-CoA, NAD+, coenzyme A, (S)-malate, oxaloacetate); NAD-dependent malic enzyme, mitochondrial; (S)-malate dehydrogenase (NAD+, pyruvate-forming) (malic enzyme large subunit, malic enzyme small subunit); NAD+-dependent malic enzyme, mitochondrial (needs or is activated by oxalate [mitochondrial matrix], fumarate [mitochondrial matrix], Mn2+ [mitochondrial matrix], Mg2+ [mitochondrial matrix]) (inhibited by diethylpyrocarbonate [mitochondrial matrix], Cd2+ [mitochondrial matrix], oxalate [mitochondrial matrix], 4,4'-dithiodipyridine [mitochondrial matrix], N-ethylmaleimide [mitochondrial matrix], 5,5'-dithio-bis-2-nitrobenzoate [mitochondrial matrix], diacetyl [mitochondrial matrix])
5. phosphate + ATP + pyruvate => H+ + diphosphate + phosphoenolpyruvate + AMP
   catalysed by: pyruvate phosphate dikinase; Pdk1 [chloroplast]
6. CO2 + H2O <=> hydrogencarbonate + H+
   catalysed by: Cab; CA-I [extracellular region]; β-carbonic anhydrase; carbonate dehydratase [chloroplast]; CynT (needs or is activated by Zn2+) (inhibited by cyanate, acetazolamide)
7. phosphoenolpyruvate + hydrogencarbonate => oxaloacetate + phosphate
   catalysed by: Pep1 (needs or is activated by β-D-glucose 6-phosphate [cytoplasm], gly [cytoplasm], Mg2+ [cytoplasm]) (inhibited by (S)-malate [cytoplasm], asp [cytoplasm]); phosphoenolpyruvate carboxylase; PpcA (needs or is activated by Mg2+) (inhibited by sodium chloride, asp, GTP, potassium chloride, ADP, ATP); PpcA; phosphoenolpyruvate carboxylase (needs or is activated by phosphate); Ppc (needs or is activated by an alcohol, β-D-fructose 1,6-bisphosphate, dioxane, CDP, Mg2+, GTP, CMP, acetyl-CoA) (inhibited by (RS)-phosphomalate, phospholactate, asp, (S)-malate)
8. oxaloacetate + glu <=> 2-oxoglutarate + asp
   catalysed by: SerC; AspC (needs or is activated by PLP) (inhibited by (S)-4-amino-4,5-dihydro-2-thiophenecarboxylate, maleate, 2-methylaspartate); aspartate transaminase [mitochondrion]; aspartate aminotransferase 1; aspartate aminotransferase; AspC; aspartate aminotransferase (needs or is activated by PLP) (inhibited by sodium tetrahydridoborate); aspartate aminotransferase (needs or is activated by PLP) (inhibited by succinate, maleate, glutarate, adipate); aspartate transaminase [multifunctional]; aspartate transaminase
9. 2-oxoglutarate + ala <=> glu + pyruvate
   catalysed by: alanine aminotransferase; alanine transaminase; Aat; alanine aminotransferase (needs or is activated by PLP) (inhibited by carboxymethoxylamine, hydroxylamine, p-hydroxymercuribenzoate, Hg2+); AlaB; tryptophan aminotransferase [cytoplasm]; ALT1; AlaC; ALT2; AlaA

Identifier: PWY-7115
